MNXR203892: reaction in the MetaNetX namespace

Reaction: H(+) (MNXM1) [side 1] + ADP (MNXM40333) [side 1] + 2-hydroxy-atorvastatin-acyl-glucuronide (MNXM744412) [side 1] + phosphate (MNXM9) [side 1] = ATP (MNXM3) [side 1] + 2-hydroxy-atorvastatin-acyl-glucuronide (MNXM744412) [side 2] + H2O (WATER) [side 1]
Mass and charge balanced. Transport between compartments.

The same reaction in each source database:
- VMH 2HATVACIDGLUCabc: Water [cytosol] + ATP [cytosol] + 2-hydroxy-atorvastatin-acyl-glucuronide [extracellular] => h [cytosol] + ADP [cytosol] + hydrogenphosphate [cytosol] + 2-hydroxy-atorvastatin-acyl-glucuronide [cytosol]
